A compound

## Properties
Formula: C5H10NO7P
Exact mass: 227.0195
Mol weight: 227.11

This compound is L-Glutamyl 1-phosphate.
KEGG compound C05765
Also called: alpha-L-Glutamyl phosphate

## Cross-references
PubChem: 8060
NIKKAJI: J2.278.669E
